Organism: Escherichia coli K-12

Components:
1. rssB (Regulator of RpoS, UniProt P0AEV1)
2. rpoS (RNA polymerase sigma factor RpoS, UniProt P13445)

Evidence: physical interaction evidence used in manual assertion (ECO:0000353); intact:EBI-22224812
References: PMID 25988182

Complex: rpoS-rssB sigma-antisigma complex
Complex Portal accession: CPX-5024

Regulates RpoD-mediated transcription activation by triggering degradation of rpoS by the ClpXP endopeptidase complex (CPX-3176). The complex forms under normal growth conditions but its formation is inhibited by the presence of anti-adaptor proteins: iraP (P0AAN9) specifically induced in response to phosphate starvation, iraD (P39375) which is specifically induced in response to DNA damage and iraM (P75987) which is specifically induced in response to magnesium starvation. rpoS is rapidly degraded by ClpXP in exponentially growing cells, but degradation stops as cells enter stationary phase.

Gene Ontology: sigma factor antagonist complex (GO:1903865); negative regulation of transcription, DNA-templated (GO:0045892)